Reaction: 3 malonyl-CoA + (E)-4-coumaroyl-CoA + NADPH = isoliquiritigenin + 3 CO2 + 4 CoA
Not balanced or not checked.
Compounds:
- malonyl-CoA (MNXM1106093; chebi:57384), C24H33N7O19P3S, charge -5, SMILES CC(C)(COP(=O)([O-])OP(=O)([O-])OC[C@H]1O[C@@H](N2C=NC3=C2N=CN=C3N)[C@H](O)[C@@H]1OP(=O)([O-])[O-])[C@@H](O)C(=O)NCCC(=O)NCCSC(=O)CC(=O)[O-]
- (E)-4-coumaroyl-CoA (MNXM1363816; chebi:85008), C30H38N7O18P3S, charge -4, SMILES CC(C)(COP(=O)([O-])OP(=O)([O-])OC[C@H]1O[C@@H](N2C=NC3=C2N=CN=C3N)[C@H](O)[C@@H]1OP(=O)([O-])[O-])[C@@H](O)C(=O)NCCC(=O)NCCSC(=O)/C=C/C1=CC=C(O)C=C1
- NADPH (MNXM738702; chebi:57783), C21H26N7O17P3, charge -4, SMILES NC(=O)C1=CN([C@@H]2O[C@H](COP(=O)([O-])OP(=O)([O-])OC[C@H]3O[C@@H](N4C=NC5=C4N=CN=C5N)[C@H](OP(=O)([O-])[O-])[C@@H]3O)[C@@H](O)[C@H]2O)C=CC1
- isoliquiritigenin (MNXM1106769; chebi:310312), C15H12O4, charge 0, SMILES O=C(/C=C/C1=CC=C(O)C=C1)C1=C(O)C=C(O)C=C1
- CO2 (MNXM13; chebi:16526), CO2, charge 0, SMILES O=C=O
- CoA (MNXM727276; chebi:57287), C21H32N7O16P3S, charge -4, SMILES CC(C)(COP(=O)([O-])OP(=O)([O-])OC[C@H]1O[C@@H](N2C=NC3=C2N=CN=C3N)[C@H](O)[C@@H]1OP(=O)([O-])[O-])[C@@H](O)C(=O)NCCC(=O)NCCS

The same reaction in each source database:
- ModelSEED: NADPH + H+ + 3 Malonyl-CoA + 4-Coumaroyl-CoA = 4 CoA + 3 CO2 + Isoliquiritigenin

Names: malonyl-CoA:4-coumaroyl-CoA malonyltransferase (cyclizing, reducing); 6'-deoxychalcone synthase
EC numbers: 2.3.1.170 (6'-deoxychalcone synthase)
Source identifiers: ModelSEED rxn05020
MetaNetX MNXR134789
